EVA1A (family with sequence similarity 176, member A)
Signalling relations curated in SPIKE. Organism: Homo sapiens.

Interacts with: SUMO2 (Y2H) [PMID 16169070, 17145710]; SAT1 (Y2H) [PMID 16169070, 17145710]; PTN (Y2H) [PMID 16169070, 17145710]